UCN3: pathway-derived functional interactions
Reactome functional interaction network. Organism: Homo sapiens.

- UCN3 is acted on by [expression control] MYC.
- UCN3 is functionally linked, without direction, to [same complex, shared input] CRHR2.